MNXR105240: 7-alpha,25-Dihydroxycholesterol exchange

Reaction: 7alpha,25-dihydroxycholesterol [side 1] = 7alpha,25-dihydroxycholesterol [side 2]
Mass and charge balanced. Transport between compartments.
Compounds:
- 7alpha,25-dihydroxycholesterol (MNXM730753; chebi:37623), C27H46O3, charge 0, SMILES C[C@H](CCCC(C)(C)O)[C@H]1CC[C@H]2[C@@H]3[C@H](O)C=C4C[C@@H](O)CC[C@]4(C)[C@H]3CC[C@]12C

The same reaction in each source database:
- BiGG EX_xoltri25_e (7-alpha,25-Dihydroxycholesterol exchange): 7-alpha,25-Dihydroxycholesterol [model boundary] = 7-alpha,25-Dihydroxycholesterol [extracellular]
- BiGG XOLTRI25tc (25 trihydroxy cholesterol transport): 7-alpha,25-Dihydroxycholesterol [cytosol] = 7-alpha,25-Dihydroxycholesterol [endoplasmic reticulum]
- BiGG XOLTRI25te (25 trihydroxy cholesterol transport): 7-alpha,25-Dihydroxycholesterol [extracellular] = 7-alpha,25-Dihydroxycholesterol [cytosol]
- VMH XOLTRI25tc: 7alpha,25-dihydroxycholesterol [endoplasmic reticulum] => 7alpha,25-dihydroxycholesterol [cytosol]
- VMH XOLTRI25te: 7alpha,25-dihydroxycholesterol [cytosol] => 7alpha,25-dihydroxycholesterol [extracellular]
